Anticipatory UPR Activation: A Protective Pathway and Target in Cancer
Anticipatory UPR Activation: A Protective Pathway and Target in Cancer. David J. Shapiro, et al. Trends Endocrinol Metab. ;27(10):731-741. PMC5035594, F1

The UPR consists of three arms, ATF6α, IRE1α and PERK that are named after proteins embedded in the membrane of the endoplasmic reticulum. While activation of the ATF6α and IRE1α arms of the UPR leads to induction of chaperones that increase protein folding capacity, activation of the PERK arm of the UPR leads to reduced protein production. ATF6α activation leads to translocation of the transmembrane protein p90-ATF6α from the EnR to the Golgi apparatus, where it encounters proteases that liberate the N-terminal fragment of ATF6α (p50-ATF6α). p50-ATF6α is a transcription factor that increases the protein-folding capacity of the EnR by inducing EnR-resident chaperones, including BiP. The transmembrane protein IRE1α is a nuclease. Oligomerization and phosphorylation activates IRE1α. Activated IRE1α removes an intron from full-length XBP1 mRNA, producing spliced (sp)-XBP1 mRNA. sp-XBP1 is a transcription factor that increases the protein-folding capacity of the EnR and turnover of misfolded proteins by inducing EnR resident-chaperones. Oligomerization and autophosphorylation activate the transmembrane kinase PERK. Activated p-PERK phosphorylates eukaryotic initiation factor 2α (eIF2α), leading to inhibition of protein synthesis and a reduction in the endoplasmic reticulum protein folding load. E2 and BHPI bind at distinct sites on ERα. In the anticipatory UPR (shown on the left), E2 and BHPI act via ERα to activate a pathway that results in opening of EnR IP3R calcium channels allowing efflux of calcium stored in the lumen of the EnR into the cytosol. This activates the UPR. In ERα containing cancer cells, strong and sustained opening of the EnR IP3R calcuim channels by BHPI sets up a futile cycle of ATP-dependent pumping of calcium into the EnR by SERCA pumps and leakage back into the cytosol through the open IP3R channels (lower right). This depletes intracellular ATP, activating the energy sensor AMPK (AMP kinase). Elevated intracellular calcium and activated AMPK phosphorylate and activate eukaryotic elongation factor 2 (eEF2) kinase. eEF2 kinase phosphorylates and inactivates eEF2. This inhibits protein synthesis at a second site, resulting in strong and sustained toxic inhibition of protein synthesis by BHPI.

Text mining of the figure suggests these Homo sapiens genes: EEF2, EIF2A, EEF2K, ATF6
